Organism: Sodalis glossinidius (strain morsitans)

Sub-pathway: pyridoxine 5'-phosphate from D-erythrose 4-phosphate
Step 2 of 5: Erythronate-4-phosphate dehydrogenase, gene pdxB (SG1621), UniProt Q2NSH9, EC 1.1.1.290
  4-phospho-D-erythronate + NAD(+) = (R)-3-hydroxy-2-oxo-4-phosphooxybutanoate + NADH + H(+) [RHEA:18829]
  Location: Cytoplasm
  Evidence for the pathway: by sequence model
Step 3 of 5: Phosphoserine aminotransferase, gene serC (SG0990), UniProt Q2NUB0, EC 2.6.1.52
  O-phospho-L-serine + 2-oxoglutarate = 3-phosphooxypyruvate + L-glutamate [RHEA:14329]
  4-(phosphooxy)-L-threonine + 2-oxoglutarate = (R)-3-hydroxy-2-oxo-4-phosphooxybutanoate + L-glutamate [RHEA:16573]
  Cofactors: pyridoxal 5'-phosphate
  Location: Cytoplasm
  Evidence for the pathway: by sequence model
Step 4 of 5: 4-hydroxythreonine-4-phosphate dehydrogenase, gene pdxA (SG0425), UniProt Q2NVX5, EC 1.1.1.262
  4-(phosphooxy)-L-threonine + NAD(+) = 3-amino-2-oxopropyl phosphate + CO2 + NADH [RHEA:32275]
  Cofactors: Zn(2+), Mg(2+), Co(2+)
  Location: Cytoplasm
  Evidence for the pathway: by sequence model

Pathway: pyridoxine 5'-phosphate biosynthesis (cofactor biosynthesis) in Sodalis glossinidius (strain morsitans).
